entinostat (part 8 of 13)
Homo sapiens, Comparative Toxicogenomics Database, MeSH C118739

- [NOG protein co-treated with entinostat co-treated with dorsomorphin co-treated with 4-(5-benzo(1,3)dioxol-5-yl-4-pyridin-2-yl-1H-imidazol-2-yl)benzamide] results in increased expression of MB mRNA (PMID 27188386)
- [NOG protein co-treated with entinostat co-treated with dorsomorphin co-treated with 4-(5-benzo(1,3)dioxol-5-yl-4-pyridin-2-yl-1H-imidazol-2-yl)benzamide] results in decreased expression of MBD5 mRNA (PMID 27188386)
- [NOG protein co-treated with entinostat co-treated with dorsomorphin co-treated with 4-(5-benzo(1,3)dioxol-5-yl-4-pyridin-2-yl-1H-imidazol-2-yl)benzamide] results in decreased expression of MBNL2 mRNA (PMID 27188386)
- [NOG protein co-treated with entinostat co-treated with dorsomorphin co-treated with 4-(5-benzo(1,3)dioxol-5-yl-4-pyridin-2-yl-1H-imidazol-2-yl)benzamide] results in increased expression of MBNL3 mRNA (PMID 27188386)
- [NOG protein co-treated with entinostat co-treated with dorsomorphin co-treated with 4-(5-benzo(1,3)dioxol-5-yl-4-pyridin-2-yl-1H-imidazol-2-yl)benzamide] results in increased expression of MBOAT1 mRNA (PMID 27188386)
- [NOG protein co-treated with entinostat co-treated with dorsomorphin co-treated with 4-(5-benzo(1,3)dioxol-5-yl-4-pyridin-2-yl-1H-imidazol-2-yl)benzamide] results in increased expression of MCC mRNA (PMID 27188386)
- [fludarabine co-treated with entinostat] results in increased expression of MCL1 protein (PMID 15059916)
- [NOG protein co-treated with entinostat co-treated with dorsomorphin co-treated with 4-(5-benzo(1,3)dioxol-5-yl-4-pyridin-2-yl-1H-imidazol-2-yl)benzamide] results in increased expression of MCOLN3 mRNA (PMID 27188386)
- [NOG protein co-treated with entinostat co-treated with dorsomorphin co-treated with 4-(5-benzo(1,3)dioxol-5-yl-4-pyridin-2-yl-1H-imidazol-2-yl)benzamide] results in increased expression of MCRIP2 mRNA (PMID 27188386)
- [NOG protein co-treated with entinostat co-treated with dorsomorphin co-treated with 4-(5-benzo(1,3)dioxol-5-yl-4-pyridin-2-yl-1H-imidazol-2-yl)benzamide] results in decreased expression of MCUB mRNA (PMID 27188386)
- [NOG protein co-treated with entinostat co-treated with dorsomorphin co-treated with 4-(5-benzo(1,3)dioxol-5-yl-4-pyridin-2-yl-1H-imidazol-2-yl)benzamide] results in decreased expression of ME3 mRNA (PMID 27188386)
- [NOG protein co-treated with entinostat co-treated with dorsomorphin co-treated with 4-(5-benzo(1,3)dioxol-5-yl-4-pyridin-2-yl-1H-imidazol-2-yl)benzamide] results in decreased expression of MECOM mRNA (PMID 27188386)
- [NOG protein co-treated with entinostat co-treated with dorsomorphin co-treated with 4-(5-benzo(1,3)dioxol-5-yl-4-pyridin-2-yl-1H-imidazol-2-yl)benzamide] results in increased expression of MED14 mRNA (PMID 27188386)
- [NOG protein co-treated with entinostat co-treated with dorsomorphin co-treated with 4-(5-benzo(1,3)dioxol-5-yl-4-pyridin-2-yl-1H-imidazol-2-yl)benzamide] results in increased expression of MEDAG mRNA (PMID 27188386)
- [NOG protein co-treated with entinostat co-treated with dorsomorphin co-treated with 4-(5-benzo(1,3)dioxol-5-yl-4-pyridin-2-yl-1H-imidazol-2-yl)benzamide] results in increased expression of MEGF10 mRNA (PMID 27188386)
- [NOG protein co-treated with entinostat co-treated with dorsomorphin co-treated with 4-(5-benzo(1,3)dioxol-5-yl-4-pyridin-2-yl-1H-imidazol-2-yl)benzamide] results in decreased expression of MEIS1 mRNA (PMID 27188386)
- [NOG protein co-treated with entinostat co-treated with dorsomorphin co-treated with 4-(5-benzo(1,3)dioxol-5-yl-4-pyridin-2-yl-1H-imidazol-2-yl)benzamide] results in increased expression of MEOX1 mRNA (PMID 27188386)
- [NOG protein co-treated with entinostat co-treated with dorsomorphin co-treated with 4-(5-benzo(1,3)dioxol-5-yl-4-pyridin-2-yl-1H-imidazol-2-yl)benzamide] results in decreased expression of MEST mRNA (PMID 27188386)
- [NOG protein co-treated with entinostat co-treated with dorsomorphin co-treated with 4-(5-benzo(1,3)dioxol-5-yl-4-pyridin-2-yl-1H-imidazol-2-yl)benzamide] results in decreased expression of METRN mRNA (PMID 27188386)
- [NOG protein co-treated with entinostat co-treated with dorsomorphin co-treated with 4-(5-benzo(1,3)dioxol-5-yl-4-pyridin-2-yl-1H-imidazol-2-yl)benzamide] results in decreased expression of METTL21A mRNA (PMID 27188386)
- [NOG protein co-treated with entinostat co-treated with dorsomorphin co-treated with 4-(5-benzo(1,3)dioxol-5-yl-4-pyridin-2-yl-1H-imidazol-2-yl)benzamide] results in increased expression of METTL8 mRNA (PMID 27188386)
- [NOG protein co-treated with entinostat co-treated with dorsomorphin co-treated with 4-(5-benzo(1,3)dioxol-5-yl-4-pyridin-2-yl-1H-imidazol-2-yl)benzamide] results in decreased expression of MEX3B mRNA (PMID 27188386)
- [NOG protein co-treated with entinostat co-treated with dorsomorphin co-treated with 4-(5-benzo(1,3)dioxol-5-yl-4-pyridin-2-yl-1H-imidazol-2-yl)benzamide] results in decreased expression of MFAP3L mRNA (PMID 27188386)
- [NOG protein co-treated with entinostat co-treated with dorsomorphin co-treated with 4-(5-benzo(1,3)dioxol-5-yl-4-pyridin-2-yl-1H-imidazol-2-yl)benzamide] results in increased expression of MGARP mRNA (PMID 27188386)
- [NOG protein co-treated with entinostat co-treated with dorsomorphin co-treated with 4-(5-benzo(1,3)dioxol-5-yl-4-pyridin-2-yl-1H-imidazol-2-yl)benzamide] results in increased expression of MGST2 mRNA (PMID 27188386)
- [NOG protein co-treated with entinostat co-treated with dorsomorphin co-treated with 4-(5-benzo(1,3)dioxol-5-yl-4-pyridin-2-yl-1H-imidazol-2-yl)benzamide] results in decreased expression of MIAT mRNA (PMID 27188386)
- [NOG protein co-treated with entinostat co-treated with dorsomorphin co-treated with 4-(5-benzo(1,3)dioxol-5-yl-4-pyridin-2-yl-1H-imidazol-2-yl)benzamide] results in increased expression of MICB mRNA (PMID 27188386)
- [NOG protein co-treated with entinostat co-treated with dorsomorphin co-treated with 4-(5-benzo(1,3)dioxol-5-yl-4-pyridin-2-yl-1H-imidazol-2-yl)benzamide] results in increased expression of MID1IP1 mRNA (PMID 27188386)
- [NOG protein co-treated with entinostat co-treated with dorsomorphin co-treated with 4-(5-benzo(1,3)dioxol-5-yl-4-pyridin-2-yl-1H-imidazol-2-yl)benzamide] results in decreased expression of MIR124-2HG mRNA (PMID 27188386)
- [NOG protein co-treated with entinostat co-treated with dorsomorphin co-treated with 4-(5-benzo(1,3)dioxol-5-yl-4-pyridin-2-yl-1H-imidazol-2-yl)benzamide] results in increased expression of MIR1915HG mRNA (PMID 27188386)
- [NOG protein co-treated with entinostat co-treated with dorsomorphin co-treated with 4-(5-benzo(1,3)dioxol-5-yl-4-pyridin-2-yl-1H-imidazol-2-yl)benzamide] results in increased expression of MLKL mRNA (PMID 27188386)
- [NOG protein co-treated with entinostat co-treated with dorsomorphin co-treated with 4-(5-benzo(1,3)dioxol-5-yl-4-pyridin-2-yl-1H-imidazol-2-yl)benzamide] results in increased expression of MLXIPL mRNA (PMID 27188386)
- [NOG protein co-treated with entinostat co-treated with dorsomorphin co-treated with 4-(5-benzo(1,3)dioxol-5-yl-4-pyridin-2-yl-1H-imidazol-2-yl)benzamide] results in decreased expression of MMAA mRNA (PMID 27188386)
- [NOG protein co-treated with entinostat co-treated with dorsomorphin co-treated with 4-(5-benzo(1,3)dioxol-5-yl-4-pyridin-2-yl-1H-imidazol-2-yl)benzamide] results in increased expression of MME mRNA (PMID 27188386)
- [NOG protein co-treated with entinostat co-treated with dorsomorphin co-treated with 4-(5-benzo(1,3)dioxol-5-yl-4-pyridin-2-yl-1H-imidazol-2-yl)benzamide] results in decreased expression of MMP16 mRNA (PMID 27188386)
- [NOG protein co-treated with entinostat co-treated with dorsomorphin co-treated with 4-(5-benzo(1,3)dioxol-5-yl-4-pyridin-2-yl-1H-imidazol-2-yl)benzamide] results in increased expression of MMP25 mRNA (PMID 27188386)
- [NOG protein co-treated with entinostat co-treated with dorsomorphin co-treated with 4-(5-benzo(1,3)dioxol-5-yl-4-pyridin-2-yl-1H-imidazol-2-yl)benzamide] results in increased expression of MNS1 mRNA (PMID 27188386)
- [NOG protein co-treated with entinostat co-treated with dorsomorphin co-treated with 4-(5-benzo(1,3)dioxol-5-yl-4-pyridin-2-yl-1H-imidazol-2-yl)benzamide] results in decreased expression of MOB3B mRNA (PMID 27188386)
- [NOG protein co-treated with entinostat co-treated with dorsomorphin co-treated with 4-(5-benzo(1,3)dioxol-5-yl-4-pyridin-2-yl-1H-imidazol-2-yl)benzamide] results in increased expression of MOCOS mRNA (PMID 27188386)
- [NOG protein co-treated with entinostat co-treated with dorsomorphin co-treated with 4-(5-benzo(1,3)dioxol-5-yl-4-pyridin-2-yl-1H-imidazol-2-yl)benzamide] results in decreased expression of MPPED2 mRNA (PMID 27188386)
- [NOG protein co-treated with entinostat co-treated with dorsomorphin co-treated with 4-(5-benzo(1,3)dioxol-5-yl-4-pyridin-2-yl-1H-imidazol-2-yl)benzamide] results in increased expression of MRGPRF mRNA (PMID 27188386)
- [NOG protein co-treated with entinostat co-treated with dorsomorphin co-treated with 4-(5-benzo(1,3)dioxol-5-yl-4-pyridin-2-yl-1H-imidazol-2-yl)benzamide] results in decreased expression of MSL3 mRNA (PMID 27188386)
- [NOG protein co-treated with entinostat co-treated with dorsomorphin co-treated with 4-(5-benzo(1,3)dioxol-5-yl-4-pyridin-2-yl-1H-imidazol-2-yl)benzamide] results in decreased expression of MSRB3 mRNA (PMID 27188386)
- Zinc promotes the reaction [entinostat results in increased expression of MT3 mRNA] (PMID 21170156)
- [NOG protein co-treated with entinostat co-treated with dorsomorphin co-treated with 4-(5-benzo(1,3)dioxol-5-yl-4-pyridin-2-yl-1H-imidazol-2-yl)benzamide] results in increased expression of MTARC1 mRNA (PMID 27188386)
- [NOG protein co-treated with entinostat co-treated with dorsomorphin co-treated with 4-(5-benzo(1,3)dioxol-5-yl-4-pyridin-2-yl-1H-imidazol-2-yl)benzamide] results in increased expression of MTARC2 mRNA (PMID 27188386)
- [NOG protein co-treated with entinostat co-treated with dorsomorphin co-treated with 4-(5-benzo(1,3)dioxol-5-yl-4-pyridin-2-yl-1H-imidazol-2-yl)benzamide] results in increased expression of MTHFD1 mRNA (PMID 27188386)
- [NOG protein co-treated with entinostat co-treated with dorsomorphin co-treated with 4-(5-benzo(1,3)dioxol-5-yl-4-pyridin-2-yl-1H-imidazol-2-yl)benzamide] results in increased expression of MTHFD2 mRNA (PMID 27188386)
- [NOG protein co-treated with entinostat co-treated with dorsomorphin co-treated with 4-(5-benzo(1,3)dioxol-5-yl-4-pyridin-2-yl-1H-imidazol-2-yl)benzamide] results in decreased expression of MTHFSD mRNA (PMID 27188386)
- [NOG protein co-treated with entinostat co-treated with dorsomorphin co-treated with 4-(5-benzo(1,3)dioxol-5-yl-4-pyridin-2-yl-1H-imidazol-2-yl)benzamide] results in decreased expression of MTUS1 mRNA (PMID 27188386)
- [NOG protein co-treated with entinostat co-treated with dorsomorphin co-treated with 4-(5-benzo(1,3)dioxol-5-yl-4-pyridin-2-yl-1H-imidazol-2-yl)benzamide] results in increased expression of MUC4 mRNA (PMID 27188386)
- [NOG protein co-treated with entinostat co-treated with dorsomorphin co-treated with 4-(5-benzo(1,3)dioxol-5-yl-4-pyridin-2-yl-1H-imidazol-2-yl)benzamide] results in decreased expression of MVB12B mRNA (PMID 27188386)
- [NOG protein co-treated with entinostat co-treated with dorsomorphin co-treated with 4-(5-benzo(1,3)dioxol-5-yl-4-pyridin-2-yl-1H-imidazol-2-yl)benzamide] results in decreased expression of MXD1 mRNA (PMID 27188386)
- [NOG protein co-treated with entinostat co-treated with dorsomorphin co-treated with 4-(5-benzo(1,3)dioxol-5-yl-4-pyridin-2-yl-1H-imidazol-2-yl)benzamide] results in decreased expression of MXRA7 mRNA (PMID 27188386)
- [NOG protein co-treated with entinostat co-treated with dorsomorphin co-treated with 4-(5-benzo(1,3)dioxol-5-yl-4-pyridin-2-yl-1H-imidazol-2-yl)benzamide] results in increased expression of MYBPC2 mRNA (PMID 27188386)
- [NOG protein co-treated with entinostat co-treated with dorsomorphin co-treated with 4-(5-benzo(1,3)dioxol-5-yl-4-pyridin-2-yl-1H-imidazol-2-yl)benzamide] results in increased expression of MYCN mRNA (PMID 27188386)
- [NOG protein co-treated with entinostat co-treated with dorsomorphin co-treated with 4-(5-benzo(1,3)dioxol-5-yl-4-pyridin-2-yl-1H-imidazol-2-yl)benzamide] results in increased expression of MYL10 mRNA (PMID 27188386)
- [NOG protein co-treated with entinostat co-treated with dorsomorphin co-treated with 4-(5-benzo(1,3)dioxol-5-yl-4-pyridin-2-yl-1H-imidazol-2-yl)benzamide] results in increased expression of MYLIP mRNA (PMID 27188386)
- [NOG protein co-treated with entinostat co-treated with dorsomorphin co-treated with 4-(5-benzo(1,3)dioxol-5-yl-4-pyridin-2-yl-1H-imidazol-2-yl)benzamide] results in decreased expression of MYLK mRNA (PMID 27188386)
- [NOG protein co-treated with entinostat co-treated with dorsomorphin co-treated with 4-(5-benzo(1,3)dioxol-5-yl-4-pyridin-2-yl-1H-imidazol-2-yl)benzamide] results in increased expression of MYO1D mRNA (PMID 27188386)
- [NOG protein co-treated with entinostat co-treated with dorsomorphin co-treated with 4-(5-benzo(1,3)dioxol-5-yl-4-pyridin-2-yl-1H-imidazol-2-yl)benzamide] results in increased expression of MYOF mRNA (PMID 27188386)
- [NOG protein co-treated with entinostat co-treated with dorsomorphin co-treated with 4-(5-benzo(1,3)dioxol-5-yl-4-pyridin-2-yl-1H-imidazol-2-yl)benzamide] results in increased expression of MYOZ3 mRNA (PMID 27188386)
- [NOG protein co-treated with entinostat co-treated with dorsomorphin co-treated with 4-(5-benzo(1,3)dioxol-5-yl-4-pyridin-2-yl-1H-imidazol-2-yl)benzamide] results in increased expression of N4BP2L1 mRNA (PMID 27188386)
- [NOG protein co-treated with entinostat co-treated with dorsomorphin co-treated with 4-(5-benzo(1,3)dioxol-5-yl-4-pyridin-2-yl-1H-imidazol-2-yl)benzamide] results in increased expression of N4BP3 mRNA (PMID 27188386)
- [NOG protein co-treated with entinostat co-treated with dorsomorphin co-treated with 4-(5-benzo(1,3)dioxol-5-yl-4-pyridin-2-yl-1H-imidazol-2-yl)benzamide] results in decreased expression of NAALAD2 mRNA (PMID 27188386)
- [NOG protein co-treated with entinostat co-treated with dorsomorphin co-treated with 4-(5-benzo(1,3)dioxol-5-yl-4-pyridin-2-yl-1H-imidazol-2-yl)benzamide] results in decreased expression of NAB1 mRNA (PMID 27188386)
- [NOG protein co-treated with entinostat co-treated with dorsomorphin co-treated with 4-(5-benzo(1,3)dioxol-5-yl-4-pyridin-2-yl-1H-imidazol-2-yl)benzamide] results in increased expression of NACC2 mRNA (PMID 27188386)
- [NOG protein co-treated with entinostat co-treated with dorsomorphin co-treated with 4-(5-benzo(1,3)dioxol-5-yl-4-pyridin-2-yl-1H-imidazol-2-yl)benzamide] results in decreased expression of NADK2 mRNA (PMID 27188386)
- [NOG protein co-treated with entinostat co-treated with dorsomorphin co-treated with 4-(5-benzo(1,3)dioxol-5-yl-4-pyridin-2-yl-1H-imidazol-2-yl)benzamide] results in increased expression of NAGLU mRNA (PMID 27188386)
- [NOG protein co-treated with entinostat co-treated with dorsomorphin co-treated with 4-(5-benzo(1,3)dioxol-5-yl-4-pyridin-2-yl-1H-imidazol-2-yl)benzamide] results in decreased expression of NAIP mRNA (PMID 27188386)
- [NOG protein co-treated with entinostat co-treated with dorsomorphin co-treated with 4-(5-benzo(1,3)dioxol-5-yl-4-pyridin-2-yl-1H-imidazol-2-yl)benzamide] results in decreased expression of NALF1 mRNA (PMID 27188386)
- [NOG protein co-treated with entinostat co-treated with dorsomorphin co-treated with 4-(5-benzo(1,3)dioxol-5-yl-4-pyridin-2-yl-1H-imidazol-2-yl)benzamide] results in increased expression of NANOG mRNA (PMID 27188386)
- [NOG protein co-treated with entinostat co-treated with dorsomorphin co-treated with 4-(5-benzo(1,3)dioxol-5-yl-4-pyridin-2-yl-1H-imidazol-2-yl)benzamide] results in increased expression of NANS mRNA (PMID 27188386)
- [NOG protein co-treated with entinostat co-treated with dorsomorphin co-treated with 4-(5-benzo(1,3)dioxol-5-yl-4-pyridin-2-yl-1H-imidazol-2-yl)benzamide] results in decreased expression of NAV1 mRNA (PMID 27188386)
- [NOG protein co-treated with entinostat co-treated with dorsomorphin co-treated with 4-(5-benzo(1,3)dioxol-5-yl-4-pyridin-2-yl-1H-imidazol-2-yl)benzamide] results in decreased expression of NBPF10 mRNA (PMID 27188386)
- [NOG protein co-treated with entinostat co-treated with dorsomorphin co-treated with 4-(5-benzo(1,3)dioxol-5-yl-4-pyridin-2-yl-1H-imidazol-2-yl)benzamide] results in decreased expression of NCALD mRNA (PMID 27188386)
- [NOG protein co-treated with entinostat co-treated with dorsomorphin co-treated with 4-(5-benzo(1,3)dioxol-5-yl-4-pyridin-2-yl-1H-imidazol-2-yl)benzamide] results in increased expression of NCLN mRNA (PMID 27188386)
- [NOG protein co-treated with entinostat co-treated with dorsomorphin co-treated with 4-(5-benzo(1,3)dioxol-5-yl-4-pyridin-2-yl-1H-imidazol-2-yl)benzamide] results in decreased expression of NCOA7 mRNA (PMID 27188386)
- [NOG protein co-treated with entinostat co-treated with dorsomorphin co-treated with 4-(5-benzo(1,3)dioxol-5-yl-4-pyridin-2-yl-1H-imidazol-2-yl)benzamide] results in decreased expression of NDP mRNA (PMID 27188386)
- [NOG protein co-treated with entinostat co-treated with dorsomorphin co-treated with 4-(5-benzo(1,3)dioxol-5-yl-4-pyridin-2-yl-1H-imidazol-2-yl)benzamide] results in increased expression of NDUFAF7 mRNA (PMID 27188386)
- [NOG protein co-treated with entinostat co-treated with dorsomorphin co-treated with 4-(5-benzo(1,3)dioxol-5-yl-4-pyridin-2-yl-1H-imidazol-2-yl)benzamide] results in decreased expression of NDUFB1 mRNA (PMID 27188386)
- [NOG protein co-treated with entinostat co-treated with dorsomorphin co-treated with 4-(5-benzo(1,3)dioxol-5-yl-4-pyridin-2-yl-1H-imidazol-2-yl)benzamide] results in increased expression of NEAT1 mRNA (PMID 27188386)
- [NOG protein co-treated with entinostat co-treated with dorsomorphin co-treated with 4-(5-benzo(1,3)dioxol-5-yl-4-pyridin-2-yl-1H-imidazol-2-yl)benzamide] results in increased expression of NECAB1 mRNA (PMID 27188386)
- [NOG protein co-treated with entinostat co-treated with dorsomorphin co-treated with 4-(5-benzo(1,3)dioxol-5-yl-4-pyridin-2-yl-1H-imidazol-2-yl)benzamide] results in decreased expression of NEDD9 mRNA (PMID 27188386)
- [NOG protein co-treated with entinostat co-treated with dorsomorphin co-treated with 4-(5-benzo(1,3)dioxol-5-yl-4-pyridin-2-yl-1H-imidazol-2-yl)benzamide] results in increased expression of NEFL mRNA (PMID 27188386)
- [NOG protein co-treated with entinostat co-treated with dorsomorphin co-treated with 4-(5-benzo(1,3)dioxol-5-yl-4-pyridin-2-yl-1H-imidazol-2-yl)benzamide] results in increased expression of NEGR1 mRNA (PMID 27188386)
- [NOG protein co-treated with entinostat co-treated with dorsomorphin co-treated with 4-(5-benzo(1,3)dioxol-5-yl-4-pyridin-2-yl-1H-imidazol-2-yl)benzamide] results in decreased expression of NELL2 mRNA (PMID 27188386)
- [NOG protein co-treated with entinostat co-treated with dorsomorphin co-treated with 4-(5-benzo(1,3)dioxol-5-yl-4-pyridin-2-yl-1H-imidazol-2-yl)benzamide] results in decreased expression of NF1 mRNA (PMID 27188386)
- [NOG protein co-treated with entinostat co-treated with dorsomorphin co-treated with 4-(5-benzo(1,3)dioxol-5-yl-4-pyridin-2-yl-1H-imidazol-2-yl)benzamide] results in increased expression of NFATC1 mRNA (PMID 27188386)
- [NOG protein co-treated with entinostat co-treated with dorsomorphin co-treated with 4-(5-benzo(1,3)dioxol-5-yl-4-pyridin-2-yl-1H-imidazol-2-yl)benzamide] results in decreased expression of NFATC4 mRNA (PMID 27188386)
- [NOG protein co-treated with entinostat co-treated with dorsomorphin co-treated with 4-(5-benzo(1,3)dioxol-5-yl-4-pyridin-2-yl-1H-imidazol-2-yl)benzamide] results in increased expression of NFE2 mRNA (PMID 27188386)
- [NOG protein co-treated with entinostat co-treated with dorsomorphin co-treated with 4-(5-benzo(1,3)dioxol-5-yl-4-pyridin-2-yl-1H-imidazol-2-yl)benzamide] results in increased expression of NFIB mRNA (PMID 27188386)
- [NOG protein co-treated with entinostat co-treated with dorsomorphin co-treated with 4-(5-benzo(1,3)dioxol-5-yl-4-pyridin-2-yl-1H-imidazol-2-yl)benzamide] results in decreased expression of NFRKB mRNA (PMID 27188386)
- [NOG protein co-treated with entinostat co-treated with dorsomorphin co-treated with 4-(5-benzo(1,3)dioxol-5-yl-4-pyridin-2-yl-1H-imidazol-2-yl)benzamide] results in increased expression of NGEF mRNA (PMID 27188386)
- [NOG protein co-treated with entinostat co-treated with dorsomorphin co-treated with 4-(5-benzo(1,3)dioxol-5-yl-4-pyridin-2-yl-1H-imidazol-2-yl)benzamide] results in increased expression of NHLH2 mRNA (PMID 27188386)
- [NOG protein co-treated with entinostat co-treated with dorsomorphin co-treated with 4-(5-benzo(1,3)dioxol-5-yl-4-pyridin-2-yl-1H-imidazol-2-yl)benzamide] results in increased expression of NIBAN1 mRNA (PMID 27188386)
- [NOG protein co-treated with entinostat co-treated with dorsomorphin co-treated with 4-(5-benzo(1,3)dioxol-5-yl-4-pyridin-2-yl-1H-imidazol-2-yl)benzamide] results in decreased expression of NIFK-AS1 mRNA (PMID 27188386)
- [NOG protein co-treated with entinostat co-treated with dorsomorphin co-treated with 4-(5-benzo(1,3)dioxol-5-yl-4-pyridin-2-yl-1H-imidazol-2-yl)benzamide] results in decreased expression of NIN mRNA (PMID 27188386)
- [NOG protein co-treated with entinostat co-treated with dorsomorphin co-treated with 4-(5-benzo(1,3)dioxol-5-yl-4-pyridin-2-yl-1H-imidazol-2-yl)benzamide] results in decreased expression of NKAIN3 mRNA (PMID 27188386)
- [NOG protein co-treated with entinostat co-treated with dorsomorphin co-treated with 4-(5-benzo(1,3)dioxol-5-yl-4-pyridin-2-yl-1H-imidazol-2-yl)benzamide] results in decreased expression of NLGN1 mRNA (PMID 27188386)
- [NOG protein co-treated with entinostat co-treated with dorsomorphin co-treated with 4-(5-benzo(1,3)dioxol-5-yl-4-pyridin-2-yl-1H-imidazol-2-yl)benzamide] results in increased expression of NLN mRNA (PMID 27188386)
- [NOG protein co-treated with entinostat co-treated with dorsomorphin co-treated with 4-(5-benzo(1,3)dioxol-5-yl-4-pyridin-2-yl-1H-imidazol-2-yl)benzamide] results in increased expression of NMI mRNA (PMID 27188386)
- [NOG protein co-treated with entinostat co-treated with dorsomorphin co-treated with 4-(5-benzo(1,3)dioxol-5-yl-4-pyridin-2-yl-1H-imidazol-2-yl)benzamide] results in increased expression of NMRK1 mRNA (PMID 27188386)
- [NOG protein co-treated with entinostat co-treated with dorsomorphin co-treated with 4-(5-benzo(1,3)dioxol-5-yl-4-pyridin-2-yl-1H-imidazol-2-yl)benzamide] results in increased expression of NMRK2 mRNA (PMID 27188386)
- [NOG protein co-treated with entinostat co-treated with dorsomorphin co-treated with 4-(5-benzo(1,3)dioxol-5-yl-4-pyridin-2-yl-1H-imidazol-2-yl)benzamide] results in increased expression of NOCT mRNA (PMID 27188386)
- [NOG protein co-treated with entinostat co-treated with dorsomorphin co-treated with 4-(5-benzo(1,3)dioxol-5-yl-4-pyridin-2-yl-1H-imidazol-2-yl)benzamide] affects the expression of SNRPN mRNA (PMID 27188386)
- [NOG protein co-treated with entinostat co-treated with dorsomorphin co-treated with 4-(5-benzo(1,3)dioxol-5-yl-4-pyridin-2-yl-1H-imidazol-2-yl)benzamide] results in decreased expression of NOVA1 mRNA (PMID 27188386)
- [NOG protein co-treated with entinostat co-treated with dorsomorphin co-treated with 4-(5-benzo(1,3)dioxol-5-yl-4-pyridin-2-yl-1H-imidazol-2-yl)benzamide] results in decreased expression of NPAS4 mRNA (PMID 27188386)
- [NOG protein co-treated with entinostat co-treated with dorsomorphin co-treated with 4-(5-benzo(1,3)dioxol-5-yl-4-pyridin-2-yl-1H-imidazol-2-yl)benzamide] results in decreased expression of NPY2R mRNA (PMID 27188386)
- [NOG protein co-treated with entinostat co-treated with dorsomorphin co-treated with 4-(5-benzo(1,3)dioxol-5-yl-4-pyridin-2-yl-1H-imidazol-2-yl)benzamide] results in decreased expression of NR2C1 mRNA (PMID 27188386)
- [NOG protein co-treated with entinostat co-treated with dorsomorphin co-treated with 4-(5-benzo(1,3)dioxol-5-yl-4-pyridin-2-yl-1H-imidazol-2-yl)benzamide] results in decreased expression of NR2F1-AS1 mRNA (PMID 27188386)
- [NOG protein co-treated with entinostat co-treated with dorsomorphin co-treated with 4-(5-benzo(1,3)dioxol-5-yl-4-pyridin-2-yl-1H-imidazol-2-yl)benzamide] results in decreased expression of NR2F1 mRNA (PMID 27188386)
- [NOG protein co-treated with entinostat co-treated with dorsomorphin co-treated with 4-(5-benzo(1,3)dioxol-5-yl-4-pyridin-2-yl-1H-imidazol-2-yl)benzamide] results in decreased expression of NR2F2 mRNA (PMID 27188386)
- [NOG protein co-treated with entinostat co-treated with dorsomorphin co-treated with 4-(5-benzo(1,3)dioxol-5-yl-4-pyridin-2-yl-1H-imidazol-2-yl)benzamide] results in decreased expression of NRCAM mRNA (PMID 27188386)
- [NOG protein co-treated with entinostat co-treated with dorsomorphin co-treated with 4-(5-benzo(1,3)dioxol-5-yl-4-pyridin-2-yl-1H-imidazol-2-yl)benzamide] results in decreased expression of NRG1 mRNA (PMID 27188386)
- [NOG protein co-treated with entinostat co-treated with dorsomorphin co-treated with 4-(5-benzo(1,3)dioxol-5-yl-4-pyridin-2-yl-1H-imidazol-2-yl)benzamide] results in decreased expression of NSD2 mRNA (PMID 27188386)
- [NOG protein co-treated with entinostat co-treated with dorsomorphin co-treated with 4-(5-benzo(1,3)dioxol-5-yl-4-pyridin-2-yl-1H-imidazol-2-yl)benzamide] results in decreased expression of NTN4 mRNA (PMID 27188386)
- [NOG protein co-treated with entinostat co-treated with dorsomorphin co-treated with 4-(5-benzo(1,3)dioxol-5-yl-4-pyridin-2-yl-1H-imidazol-2-yl)benzamide] results in decreased expression of NUCB2 mRNA (PMID 27188386)
- [NOG protein co-treated with entinostat co-treated with dorsomorphin co-treated with 4-(5-benzo(1,3)dioxol-5-yl-4-pyridin-2-yl-1H-imidazol-2-yl)benzamide] results in decreased expression of OGFOD1 mRNA (PMID 27188386)
- [NOG protein co-treated with entinostat co-treated with dorsomorphin co-treated with 4-(5-benzo(1,3)dioxol-5-yl-4-pyridin-2-yl-1H-imidazol-2-yl)benzamide] results in decreased expression of OGG1 mRNA (PMID 27188386)
- [NOG protein co-treated with entinostat co-treated with dorsomorphin co-treated with 4-(5-benzo(1,3)dioxol-5-yl-4-pyridin-2-yl-1H-imidazol-2-yl)benzamide] results in decreased expression of OPN3 mRNA (PMID 27188386)
- [NOG protein co-treated with entinostat co-treated with dorsomorphin co-treated with 4-(5-benzo(1,3)dioxol-5-yl-4-pyridin-2-yl-1H-imidazol-2-yl)benzamide] results in decreased expression of OTUD7B mRNA (PMID 27188386)
- [NOG protein co-treated with entinostat co-treated with dorsomorphin co-treated with 4-(5-benzo(1,3)dioxol-5-yl-4-pyridin-2-yl-1H-imidazol-2-yl)benzamide] results in decreased expression of PABPN1 mRNA (PMID 27188386)
- [NOG protein co-treated with entinostat co-treated with dorsomorphin co-treated with 4-(5-benzo(1,3)dioxol-5-yl-4-pyridin-2-yl-1H-imidazol-2-yl)benzamide] results in decreased expression of PALLD mRNA (PMID 27188386)
- [NOG protein co-treated with entinostat co-treated with dorsomorphin co-treated with 4-(5-benzo(1,3)dioxol-5-yl-4-pyridin-2-yl-1H-imidazol-2-yl)benzamide] results in decreased expression of PAMR1 mRNA (PMID 27188386)
- [NOG protein co-treated with entinostat co-treated with dorsomorphin co-treated with 4-(5-benzo(1,3)dioxol-5-yl-4-pyridin-2-yl-1H-imidazol-2-yl)benzamide] results in decreased expression of PARP8 mRNA (PMID 27188386)
- [NOG protein co-treated with entinostat co-treated with dorsomorphin co-treated with 4-(5-benzo(1,3)dioxol-5-yl-4-pyridin-2-yl-1H-imidazol-2-yl)benzamide] results in decreased expression of PARVA mRNA (PMID 27188386)
- [NOG protein co-treated with entinostat co-treated with dorsomorphin co-treated with 4-(5-benzo(1,3)dioxol-5-yl-4-pyridin-2-yl-1H-imidazol-2-yl)benzamide] results in decreased expression of PAX6 mRNA (PMID 27188386)
- [NOG protein co-treated with entinostat co-treated with dorsomorphin co-treated with 4-(5-benzo(1,3)dioxol-5-yl-4-pyridin-2-yl-1H-imidazol-2-yl)benzamide] results in decreased expression of PCDHA2 mRNA (PMID 27188386)
- [NOG protein co-treated with entinostat co-treated with dorsomorphin co-treated with 4-(5-benzo(1,3)dioxol-5-yl-4-pyridin-2-yl-1H-imidazol-2-yl)benzamide] results in decreased expression of PCDHB10 mRNA (PMID 27188386)
- [NOG protein co-treated with entinostat co-treated with dorsomorphin co-treated with 4-(5-benzo(1,3)dioxol-5-yl-4-pyridin-2-yl-1H-imidazol-2-yl)benzamide] results in decreased expression of PCDHB14 mRNA (PMID 27188386)
